A human gene variant entry

Variations
- mutations; OmimVar: 138244

Networks
- Neuroactive ligand signaling (nt06544)

Diseases
- Neurodevelopmental disorder with impaired language and ataxia and with or without seizures (H02894)

The variant described above: GRIK2 gain-of-function mutation
KEGG variant 2898v2, Homo sapiens
Type: Gain of function
Gene: GRIK2  glutamate receptor ionotropic, kainate 2 isoform 1 precursor

References
- Guzman YF et al. A gain-of-function mutation in the GRIK2 gene causes neurodevelopmental deficits. Neurol Genet 3:e129 (2017) doi:10.1212/NXG.0000000000000129
- Stolz JR et al. Clustered mutations in the GRIK2 kainate receptor subunit gene underlie diverse neurodevelopmental disorders. Am J Hum Genet 108:1692-1709 (2021) doi:10.1016/j.ajhg.2021.07.007
